Adenosine 3'-phospho 5'-phosphosulfate transporter 2 (gene SLC35B3, UniProt Q9H1N7, HMDBP10798, locus 6p24.3); also called 3'-phosphoadenosine 5'-phosphosulfate transporter, PAPS transporter 2, Solute carrier family 35 member B3

Organism: Homo sapiens
Location: Golgi apparatus membrane; Multi-pass membrane protein
General function: Involved in transmembrane transport
Specific function: Mediates the transport of adenosine 3'-phospho 5'- phosphosulfate (PAPS), from cytosol into Golgi. PAPS is a universal sulfuryl donor for sulfation events that take place in the Golgi. Compensates for the insufficient expression of SLC35B2/PAPST1 during the synthesis of sulfated glycoconjugates in the colon
Domains: UAA (PF08449)

Associated metabolites
Adenosine; Phosphoadenosine phosphosulfate; Adenosine phosphosulfate

Gene Ontology
Process: transmembrane transport; transport; establishment of localization

References
PMID 14574404, PMID 15489334, PMID 17974005, PMID 10810093, PMID 16492677